Pabpc1l (MGI:MGI:1922908)
Organism: Mus musculus
Type: Gene Ontology causal activity model

Annotated activities:
- Pabpc1l acts causally upstream of or within cytosolic mRNA polyadenylation (occurs in oocyte; input Mos) [mutant phenotype: PMID 22621333]
- Pabpc1l acts causally upstream of or within cytosolic mRNA polyadenylation (occurs in oocyte; input Dazl) [mutant phenotype: PMID 22621333]
- Pabpc1l acts causally upstream of or within chromatin remodeling (occurs in oocyte) [mutant phenotype: PMID 26134869]
- Pabpc1l acts causally upstream of or within nucleus localization (occurs in oocyte) [mutant phenotype: PMID 26134869]
- Pabpc1l acts causally upstream of or within oocyte maturation [mutant phenotype: PMID 22621333]
- Pabpc1l acts causally upstream of or within cytosolic mRNA polyadenylation (occurs in oocyte; input Ccnb1) [mutant phenotype: PMID 22621333]
- Pabpc1l acts causally upstream of or within transcription initiation-coupled chromatin remodeling (occurs in oocyte) [mutant phenotype: PMID 26134869]
- Pabpc1l has poly(A) binding [author statement supported by traceable reference: PMID 26134869]